Organism: Bordetella petrii (strain ATCC BAA-461 / DSM 12804 / CCUG 43448 / CIP 107267 / Se-1111R)

Sub-pathway: CMP-3-deoxy-D-manno-octulosonate from 3-deoxy-D-manno-octulosonate and CTP
Step 1 of 1: 3-deoxy-manno-octulosonate cytidylyltransferase, gene kdsB (Bpet2672), UniProt A9IQ35, EC 2.7.7.38
  3-deoxy-alpha-D-manno-oct-2-ulosonate + CTP = CMP-3-deoxy-beta-D-manno-octulosonate + diphosphate [RHEA:23448]
  Location: Cytoplasm
  Function: Activates KDO (a required 8-carbon sugar) for incorporation into bacterial lipopolysaccharide in Gram-negative bacteria.
  Evidence for the pathway: by sequence model

Pathway: CMP-3-deoxy-D-manno-octulosonate biosynthesis (nucleotide-sugar biosynthesis) in Bordetella petrii (strain ATCC BAA-461 / DSM 12804 / CCUG 43448 / CIP 107267 / Se-1111R).
